Pathway figure: Interleukin-15 dendritic cells as vaccine candidates for cancer immunotherapy
Paper: Interleukin-15 dendritic cells as vaccine candidates for cancer immunotherapy. Sébastien Anguille, et al. Hum Vaccin Immunother. 2013 Sep 1;9(9):1956-1961. PMC3906362, F1
Text mining of the figure suggests these Homo sapiens genes: IL4, TLR4, IL15, TLR8, TLR6, TLR7, TLR5, TLR2, TLR3, TLR10, CSF2, TLR9, TLR1

Caption: Figure 1. Most clinical DC vaccine studies to date have employed “IL-4 DCs.” These DCs are generated by in vitro differentiation (1) of monocytes for 5–6 d in the presence of granulocyte macrophage colony-stimulating factor (GM-CSF) and interleukin-4 (IL-4). These immature IL-4 DCs then undergo maturation (2) for 1–2 d by adding a cocktail of pro-inflammatory cytokines (A). We have previously designed an alternative protocol for the generation of monocyte-derived DCs, termed “IL-15 DCs.” These IL-15 DCs are generated by rapid (24–48 h) differentiation of monocytes using GM-CSF and interleukin-15 (IL-15), followed by maturation induction for 16–20 h through triggering of the Toll-like receptor (TLR)-7/8 signaling pathway (B).
